Degradation of GLI1 by the proteasome

Organism: Homo sapiens
Source: Reactome R-HSA-5610780

Part of: Hedgehog 'off' state

GLI1 is the most divergent of the 3 mammalian GLI transcription factors and lacks a transcriptional repressor domain. Although GLI1 is dispensible for development, the gene is an early transcriptional target of Hh signaling and the protein contributes a minor activation function in mammals (Dai et al, 1999; Bai et al, 2002; Park et al, 2000).
In the absence of Hh signaling, GLI1 is completely degraded by the proteasome, in contrast to the partial processing that occurs with GLI3. This differential response reflects the absence in GLI1 of two of the three elements identified in GLI3 that promote partial proteolysis; these are the zinc finger region, present in all GLI proteins, and an adjacent linker sequence and the degron, neither of which are found in the GLI1 protein (Schrader et al, 2011; Pan and Wang, 2007).
PMID: 10075717, 12361967, 17283082, 21921029, 10725236

Steps in order:

1. NUMB binds ITCH
NUMB is a negative regulator of Hh signaling that acts by promoting the ITCH-dependent ubiquitination of GLI1. ITCH is an E3 ligase that is kept in an inactive conformation by an intramolecular interaction between the HECT domain and a WW motif. Binding of the adaptor protein NUMB to the WW region of ITCH displaces the HECT domain and promotes the catalytic activity of the E3 ligase (di Marcotullio et al, 2006; 2011).
ITCH [cytosol] + NUMB [plasma membrane] => NUMB:ITCH [cytosol]
Where:
  NUMB:ITCH = complex of ITCH, NUMB
PMID: 17115028, 20818436
Followed by: step 5
Leads on, in another pathway, to: NUMB:ITCH binds GLI1 (in Hedgehog 'on' state)

2. PKA phosphorylates GLI1
Although direct phosphorylation of GLI1 by PKA has not been demonstrated, deletion of the putative PKA sites abrogates the interaction of GLI1 with beta-TrCP and stabilizes GLI1 protein levels; similarly, treatment of GLI1-expressing cells with PKA inhibitors delays the kinetics of GLI1 degradation (Huntzicker et al, 2006). These data are consistent with a role for PKA-mediated phosphorylation in promoting the proteasome-dependent degradation of GLI1 in the absence of Hh signal, as is the case for GLI2 and GLI3 (Huntzicker et al, 2006; Tempe et al, 2006; Pan and Wang, 2007; Pan et al, 2009). Potential roles for CK2 and GSK3 in promoting the phosphorylation-dependent degradation of GLI1 have not been investigated.
GLI1:SUFU [ciliary base] + ATP [cytosol] => pS-GLI1:SUFU [ciliary base] + ADP [cytosol]
Catalysed by: PKA catalytic subunit [ciliary base], cAMP-dependent protein kinase activity (EC 2.7.11.11)
Where:
  GLI1:SUFU = complex of SUFU, GLI1
  pS-GLI1:SUFU = complex of pS-GLI1, SUFU
  pS-GLI1: with O-phospho-L-serine
  PKA catalytic subunit = any of PRKACA, PRKACB, PRKACG
PMID: 19056373, 16705181, 17283082, 16421275
Follows, from another pathway: The intraflagellar transport A (IFT-A) complex is required for the transit of GLI:SUFU complexes to the ciliary base (in Hedgehog 'off' state); cAMP dissociates PKA, promoting GLI processing (in Hedgehog 'off' state)
Followed by: step 3, step 5

3. SCF(beta-TrCP) ubiquitinates p-GLI1
GLI1 protein is degraded by the proteasome in the absence of Hh signal. GLI1 levels are stabilized by treatment of cells with the proteasome inhibitor MG312, and GLI1 and beta-TrCP1 co-precipitate when expressed in NIH 3T3 cells.
Two SCF(beta-TrCP)-dependent degradation sites, Dn and Dc, have been identified in human GLI1. Removal of these sites abrogates the interaction with beta-TrCP, reduces the beta-TrCP-dependent ubiquitination of GLI1 and stabilizes the GLI1 protein levels. As is the case for GLI2 and GLI3, ubiquitination of GLI1 depends on the its prior phosphorylation by PKA, as GLI1 degradation is sensitive to PKA inhibitors and removal of the putative PKA sites abrogates the interaction with beta-TrCP and delays the kinetics of degradation (Huntzicker et al, 2006).
pS-GLI1:SUFU [ciliary base] + ubiquitin [cytosol] => ub-pS-GLI1:SUFU [ciliary base]
Catalysed by: BTRC:CUL1:RBX1:SKP1 [cytosol], ubiquitin-protein transferase activity (EC 6.3.2.19)
Where:
  ubiquitin = any of RPS27A(1-76), UBA52(1-76), UBB(1-76), UBB(77-152), UBB(153-228), UBC(1-76), UBC(77-152), UBC(153-228), UBC(229-304), UBC(305-380), UBC(381-456), UBC(457-532), UBC(533-608), UBC(609-684)
  ub-pS-GLI1:SUFU = complex of SUFU, ub-pS-GLI1
  ub-pS-GLI1: with O-phospho-L-serine, ubiquitinylated lysine
  BTRC:CUL1:RBX1:SKP1 = complex of RBX1, BTRC, Skp1, Cul1
PMID: 16421275
Followed by: step 4

4. GLI1 is degraded by the proteasome after ubiquitination by beta-TrCP
In the absence of Hh signal, GLI1 is degraded by the proteasome. Degradation depends on GLI1 ubiquitination by SCF(beta-TrCP) and by the E3 ligase ITCH (Huntzicker et al, 2006; di Marcotullio et al, 2006, 2011).
ub-pS-GLI1:SUFU [ciliary base] => SUFU [cytosol]
Catalysed by: 26S proteasome [cytosol], endopeptidase activity
Where:
  26S proteasome = complex of 20S CP, 19S regulatory particle
  20S CP = complex of 2 20S CP inner ring, 2 20S CP outer ring
  20S CP inner ring = complex of PSMB3, PSMB7, PSMB5, PSMB6, PSMB4, PSMB2, PSMB1
  20S CP outer ring = complex of PSMA6, PSMA3, PSMA7, PSMA1, PSMA5, PSMA2, PSMA4
  19S regulatory particle = complex of 19S RP lid, 19S RP base
  19S RP lid = complex of PSMD8, LP2
  LP2 = complex of 19S RP Lid Module 1, 19S RP LP3
  19S RP Lid Module 1 = complex of PSMD11, RPN8:RPN5:RPN9:RPN11
  RPN8:RPN5:RPN9:RPN11 = complex of PSMD14, PSMD7, PSMD12, PSMD13
  19S RP LP3 = complex of PSMD6, PSMD3, SEM1
  19S RP base = complex of ADRM1, PSMD1, RPT5:RPT4, PSMC2:PSMC1:PSMD2, RPT3:RPT6
  RPT5:RPT4 = complex of PSMC6, PSMC3
  PSMC2:PSMC1:PSMD2 = complex of RPT1:RPT2, PSMD2
  RPT1:RPT2 = complex of PSMC1, PSMC2
  RPT3:RPT6 = complex of PSMC5, PSMC4
PMID: 17115028, 16421275, 20818436

5. NUMB:ITCH bind and ubiquitnate GLI1
GLI1 is recruited to the NUMB:ITCH complex through a direct interaction with both proteins. Once recruited, GLI1 is ubiquitinated by ITCH and subsequently degraded by the proteasome. ITCH-mediated degradation of GLI1 does not depend on the Dc or Dn degrons required for interaction with beta-TrCP, but instead relies on a novel PPXYs/pSP degron of GLI1 (di Marcotullio et al, 2006, 2011; Huntzicker et al, 2006). How these two apparently parallel systems of GLI1 ubiquitination and degradation are coordinated is not yet clear.
pS-GLI1:SUFU [ciliary base] + NUMB:ITCH [cytosol] => NUMB:ITCH:ub-pS-GLI1:SUFU [cytosol]
Catalysed by: NUMB:ITCH [cytosol], ubiquitin protein ligase activity (active unit: ITCH) (EC 2.3.2.-)
Where:
  NUMB:ITCH:ub-pS-GLI1:SUFU = complex of SUFU, NUMB:ITCH, ub-pS-GLI1
PMID: 17115028, 20818436
Followed by: step 6

6. GLI1 is degraded by the proteasome after ubiquitination by ITCH
In the absence of Hh signal, GLI1 is degraded by the proteasome. Degradation depends on GLI1 ubiquitination by SCF(beta-TrCP) and by the E3 ligase ITCH (Huntzicker et al, 2006; di Marcotullio et al, 2006, 2011).
NUMB:ITCH:ub-pS-GLI1:SUFU => NUMB:ITCH + SUFU
Takes place in: cytosol
Catalysed by: 26S proteasome, endopeptidase activity
PMID: 17115028, 16421275, 20818436

Genes (47): ADRM1, BTRC, CUL1, GLI1, ITCH, NUMB, PRKACA, PRKACB, PRKACG, PSMA1, PSMA2, PSMA3, PSMA4, PSMA5, PSMA6, PSMA7, PSMB1, PSMB2, PSMB3, PSMB4, PSMB5, PSMB6, PSMB7, PSMC1, PSMC2, PSMC3, PSMC4, PSMC5, PSMC6, PSMD1, PSMD11, PSMD12, PSMD13, PSMD14, PSMD2, PSMD3, PSMD6, PSMD7, PSMD8, RBX1, RPS27A, SEM1, SKP1, SUFU, UBA52, UBB, UBC